Organism: Drosophila melanogaster

Ligands in cell-cell communication lists:
1. DIP-delta: listed by FlyPhoneDB2; other; high rank; annotation

Receptor: dpr12